JARID2: innate immunity interactions
Curated in InnateDB. Organism: Homo sapiens.

SUZ12 physically associates with JARID2 (physical association). anti bait coimmunoprecipitation, epithelial cell, prostate gland, PMID 24457600